RAN: innate immunity interactions
Curated in InnateDB. Organism: Homo sapiens.

ADRB2 physically associates with RAN (physical association). coimmunoprecipitation, epithelial cell, embryonic kidney cell line, PMID 23798571
EEB physically associates with RAN (physical association). anti bait coimmunoprecipitation, epithelial cell, prostate gland, PMID 24457600
RNF2 (RING1B) physically associates with RAN (physical association). anti bait coimmunoprecipitation, epithelial cell, prostate gland, PMID 24457600